ergosta-5,7,24(28)-trien-3beta-ol,NADPH:oxygen oxidoreductase (22,23-dehydrogenating)
KEGG reaction R07506

[Equation]
5-Dehydroepisterol + NADPH + H+ + Oxygen <=> Ergosta-5,7,22,24(28)-tetraen-3beta-ol + NADP+ + 2 H2O

[Compounds]
* H2O (C00001, H2O)
* NADPH (C00005, C21H30N7O17P3)
* NADP+ (C00006, C21H29N7O17P3)
* Oxygen (C00007, O2)
* H+ (C00080, H)
* Ergosta-5,7,22,24(28)-tetraen-3beta-ol (C05440, C28H42O)
* 5-Dehydroepisterol (C15780, C28H44O)

[Substrate-product pairs]
* NADPH / NADP+ (RC00001)
* Ergosta-5,7,22,24(28)-tetraen-3beta-ol / 5-Dehydroepisterol (RC01970)

[Pathways]
* Steroid biosynthesis (map00100)
* Metabolic pathways (map01100)
* Biosynthesis of secondary metabolites (map01110)

[Modules]
* Ergocalciferol biosynthesis, FPP => ergosterol/ergocalciferol (M00102)

[Enzymes]
* sterol 22-desaturase (EC 1.14.19.41)

[Orthologs]
* sterol 22-desaturase (ERG5, CYP61A, K09831): budding yeast ERG5

[Cross-references]
* RHEA: 33470
